Fibrosis and common pathways activated by proteases and antiproteases resulting in lung remodelling in ILD
A Review of Proteases and Antiproteases for Immune Regulation and Potential Therapeutic Application in Pulmonary Fibrosis. Sara Waqas Ahmed, et al. J Innate Immun. 2025;17(1). PMC12503738, F1

Mechanism of fibrosis and common pathways activated by proteases and antiproteases resulting in lung remodelling in ILD. Based on a plethora of murine models of IPF, proteases and antiproteases are regarded as both “profibrotic” and “antifibrotic”. The damage to the epithelial/endothelial cells with subsequent recruitment and activation of immune cells stimulates the release of proteases and antiproteases that can initiate fibrosis by triggering the TGF-β/SMAD2-3 pathway and WNT β-catenin pathway. Consequently, epithelial and endothelial mesenchymal transition, fibroblast proliferation, and fibroblast differentiation to myofibroblasts result in extracellular matrix deposition. EMT, epithelial-mesenchymal transition; EndMT, endothelial-mesencyhmal transition; TTSP, type II transmembrane serine proteases (TTSP)

Candidate Homo sapiens genes, from OCR of the figure and alias matching: WNT1, WNT2, WNT2B, WNT3, WNT3A, WNT4, WNT6, WNT7A, WNT7B, WNT8A, WNT8B, WNT9A, WNT9B, WNT10A, WNT10B, WNT11, WNT16, WNT5A, WNT5B, CTNNB1, ITK, SLC22A3, SMAD1, SMAD4, SMAD5, SMAD6, SMAD7, SMAD9, SMAD2, SMAD3, TGFB1, TGFB2, TGFB3, CTSA, CTSB, CTSC, CTSD, CTSE, CTSF, CTSG, CTSH, CTSK, CTSL, CTSO, CTSS, CTSV, CTSW, CTSZ, ERVK-8, ERVK-10, ERVK-9, ERVK-21, ERVK-18, ERVK-25, ERVK-24, ERVK-19, MMP1, MMP2, MMP3, MMP7, MMP8, MMP9, MMP10, MMP11, MMP12, MMP13, MMP14, MMP15, MMP16, MMP17, MMP19, MMP20, MMP21, MMP23B, MMP24, MMP25, MMP26, MMP27, MMP28
